Set: VERT_BRZ-COL_DN
Species: Arabidopsis thaliana
Database: PlantGSEA
Description: Downregulated in BRZ Col (Table S4 PubmedID:18599455)

Plant form is shaped by a complex network of intrinsic and extrinsic signals. Light-directed growth of seedlings (photomorphogenesis) depends on the coordination of several hormone signals, including brassinosteroids (BRs) and auxin. Although the close relationship between BRs and auxin has been widely reported, the molecular mechanism for combinatorial control of shared target genes has remained elusive. Here we demonstrate that BRs synergistically increase seedling sensitivity to auxin and show that combined treatment with both hormones can increase the magnitude and duration of gene expression. Moreover, we describe a direct connection between the BR-regulated BIN2 kinase and ARF2, a member of the Auxin Response Factor family of transcriptional regulators. Phosphorylation by BIN2 results in loss of ARF2 DNA binding and repression activities. arf2 mutants are less sensitive to changes in endogenous BR levels, whereas a large proportion of genes affected in an arf2 background are returned to near wildtype levels by altering BR biosynthesis. Together, these Data suggest a model where BIN2 increases expression of auxin-induced genes by directly inactivating repressor ARFs, leading to synergistic increases in transcription.
Authors: Liming Lai and Xijin Ge
Collection: Literature

Genes (469):
VSP1, sks3, MSRB9, GPK1, AIRP1, AT2G04570, Fes1A, AT1G67360, PG2, FLP, AT4G17280, NAC032, AT3G51670, AT5G17850, AT1G18740, AT2G23450, AT5G49900, PDF2.5, SNRK2-8, ANTR2, AT3G26720, AT4G28085, AT1G54010, LAC3, ATK5,
CAX3, AT4G22460, CYP71B19, RALFL22, GSTF9, AT3G56480, IAA6, KIN1, ERD9, HSP17.4, AT3G54000, EDS5, AT5G26150, NANA, APR2, AT3G05950, CYP79B3, AT5G64190, AT2G19880, AT2G48030, AT5G11650, AT2G36220, PP2-B5, CER3, AT5G26270,
NAC046, ERF4, ADAP, AT5G01075, GPAT1, AT5G51680, CDS1, LTI78, AT1G64380, AT4G28290, AAE16, AT3G03170, DGR1, HHP1, XTR6, AT1G64610, AT1G54120, HAI1, AT5G23820, PEPR1, IQD13, AT2G30930, bZIP, BDG1, pPLAIIIbeta,
UMAMIT29, EXLB1, RD20, AT5G53590, AT1G13930, SR1, AT2G32210, AT4G37220, RHA2B, MSRB7, AT1G64700, JR1, CYP710A2, RGF9, ENDO2, TRN2, NAI2, CYP82F1, JAL33, ATPMEPCRD, CSLA02, AT4G36430, DRP5A, AT5G25270, AT1G06640,
AT4G32950, CEL3, RIPK, AT2G16005, AT2G18140, AT4G33666, TBL37, ZAT6, AT1G31710, AT2G25200, CYP707A3, GDPD2, SPX1, PAO1, CASP1, AT3G22570, C/VIF1, KCS12, EXPB1, AT3G13430, AT5G03380, ACT11, FMO GS-OX4, AT5G57610, AT1G72140,
CYP705A12, CYP86A2, AT1G28400, SIAR1, AT2G30550, AT4G38860, ESL1, SSL1, UBC20, AT1G59860, AGP1, CP1, KUP9, AT2G47500, AT4G32870, bZIP7, AT5G45670, RD22, AT5G20885, RBOHD, AT2G48130, AT2G41380, FOLB1, WRKY23, AT1G78060,
AT3G49840, AT2G32280, RGF6, EULS3, PRP2, AT5G62350, AT3G20370, AT1G70270, WRKY18, AT5G41400, HSP90.1, AT1G25400, ERD7, AT3G09490, AT5G04120, MYB74, ADC2, LTL1, APS4, FLS3, NF-YA1, CYP705A5, FRD3, PPa4, IGMT5,
AFO, ALDH2B7, AT2G32190, PIP2;4, AT1G03820, AT2G17300, AT5G23400, AT3G22600, LPR2, AT5G38710, CRCK2, SYP111, AT5G41900, AT2G01610, MEB1, AT3G55940, AT4G30650, VHA-E3, AT3G23090, SPS2F, ABCI17, AT1G70900, MUM2, NIC3, AT5G40690,
AT1G17620, CLC-C, ENODL17, DTX35, AT1G70470, AT1G78070, AT3G03000, AT2G39430, AT2G18010, MTP11, CYP71B13, MYB88, GulLO3, AT4G11190, AT1G74410, HSP17.6A, ENODL18, PUT5, CDKB1;2, AT5G41800, AGP2, AGP13, LOX5, PGSIP5, AT2G31945,
PDF1, SWEET3, IAA19, AAH, BCS1, OCT1, CIPK17, AT2G27140, FZR3, AT3G48460, AT4G14380, AT4G18970, LAC1, SWEET17, MAP18, TBL38, HTA13, AT1G71740, EXPB3, AT4G25250, AT1G34750, BGLU11, AT2G31110, AT5G35735, HSP70,
LEA4-5, AT1G30690, AT3G12620, GPAT3, CASP3, AOX1A, AT5G62550, HSP101, AT4G33040, SFP1, MYB34, SAUR27, HAT22, AT2G02680, AT1G55265, TMO6, E13L3, AT3G18280, GA2OX6, AT2G22930, WRKY48, PA2, AT5G52480, HMGS, AT1G12845,
PME61, ERD4, AT3G22620, AT5G10210, AT3G03240, CAM3, AT1G04140, EXPA4, AT2G25625, MIF1, EXPA1, AT1G30080, AT4G20320, CSLA07, CASP4, AT5G62200, AT2G32240, AT3G57630, AT4G30170, TTL, UMAMIT4, AT3G13650, AT1G72230, AT1G73750, AT3G02880,
AT2G43535, TPPG, GK-1, MEB2, CYP94B1, AT2G41870, AT5G17980, AT1G53690, RGLG3, AT1G29980, AT3G08880, MSS3, PUB19, PAO4, AT5G44060, AT3G05990, AT3G09440, CEL2, AT1G30820, CYP81F4, CDC20.2, AT3G52360, COR413-PM1, AT3G55840, AT4G17470,
TLP1, MAP65-4, MVP1, AT5G12010, WAG1, AT1G61260, NQR, CEP3, AT1G22550, ZF2, AT3G21770, NF-YB2, AT1G09460, AT3G10320, AT1G35180, AT1G73120, AT2G23110, AT1G29520, AT5G66260, PATL2, NCED3, KCS3, AT3G23870, WRKY69, AT3G61820,
AT1G72800, AT3G47670, AT5G66390, HIPP25, AT3G02640, EHD2, RAB7A, ACS6, AT2G27360, AIRP2, AT2G23120, AT5G10190, WSD1, HTH, AT3G52470, CYP710A1, PAL4, CYP83B1, CYP94B3, AT1G53540, AT1G30070, AT5G18970, HCEF1, CDKB2;1, SMT3,
APK2A, PSK2, TIL, CSLD5, XTH17, HTA12, AtIPCS2, CYP72C1, AT5G57070, NAC074, AT5G66230, AT1G03370, DREB2A, COR47, CYCB1;4, AT5G61340, GSTU18, URH1, PAP1, BAT1, scpl40, AT1G59660, AT3G14190, TET5, AT4G01140,
ECT8, AT5G65040, AT3G48020, AT5G16250, RKL1, AT5G46900, AT5G17160, AT3G46700, PGSIP7, MBF1C, AT2G37870, CCR3, AGP10, SUS3, CYP81F3, AT4G18280, ABCG29, LYM2, AT2G18210, COBL1, AT3G42570, AT3G56370, AT5G24580, AT1G29195, AT5G02220,
AT1G73390, HMA5, DIR6, AT3G61160, AT3G25290, AT3G48940, AT1G20070, AGAL2, RLK, SIS, ACS5, MAD2, PP2CA, SAUR9, BCB, AT4G12510, AT1G67750, FLA13, TUB8, BAM1, AT1G55210, CKS2, SK13, FLA15, AT2G41730,
RTM1, LTPG2, MPL1, LTPG1, AT1G30760, NAT7, OMT1, AT1G75900, AT3G16850, ABCG35, LEA14, SWEET2, LBD29, AT2G41480, WR3, EMB1923, AGP22, AMT1;1, ERD10
